Insights into Alexandrium minutum Nutrient Acquisition, Metabolism and Saxitoxin Biosynthesis through Comprehensive Transcriptome Survey
Insights into Alexandrium minutum Nutrient Acquisition, Metabolism and Saxitoxin Biosynthesis through Comprehensive Transcriptome Survey. Muhamad Afiq Akbar, et al. Biology (Basel). 2021 Sep;10(9):826. PMC8465370, F4

A metabolic pathway model of carbohydrate metabolism and related processes for A. minutum.
